Ulk1: innate immunity interactions
Curated in InnateDB. Organism: Mus musculus.

- ATG13 interacts with Ulk1 (physical association). anti tag coimmunoprecipitation, epithelial cell, embryonic kidney cell line, PMID 18936157
- Complex of 3 interactors (physical association). coimmunoprecipitation, PMID 19258318
- Ntrk1 interacts with Ulk1 (physical association). anti tag coimmunoprecipitation, epithelial cell, embryonic kidney cell line, PMID 17389358; coimmunoprecipitation, neuron, PMID 17389358; affinity chromatography technology, PMID 17389358; anti bait coimmunoprecipitation, PMID 17389358
- Phosphorylation of Ulk1 by Ulk1 (phosphorylation reaction; Ulk1 as enzyme, Ulk1 as enzyme target). in-gel kinase assay, PMID 19807128; in-gel kinase assay, PMID 18443221; in-gel kinase assay, epithelial cell, embryonic kidney cell line, PMID 18936157; in-gel kinase assay, fibroblast, kidney, PMID 10557072
- Phosphorylation of RB1CC1 by Ulk1 (phosphorylation reaction; Ulk1 as enzyme, RB1CC1 as enzyme target). in-gel kinase assay, PMID 19258318
- RB1CC1 interacts with Ulk1 (physical association). coimmunoprecipitation, PMID 19258318; anti tag coimmunoprecipitation, epithelial cell, embryonic kidney cell line, PMID 18443221
- Rb1cc1 interacts with Ulk1 (physical association; Rb1cc1 dna). coimmunoprecipitation, fibroblast, embryonic fibroblast cell line, PMID 18443221
- Sdcbp interacts with Ulk1 (physical association). two hybrid, PMID 15014045; anti tag coimmunoprecipitation, fibroblast, kidney, PMID 15014045
- Sqstm1 physically interacts with Ulk1 (physical interaction). anti tag coimmunoprecipitation, epithelial cell, kidney cell line, PMID 17389358
- Syngap1 interacts with Ulk1 (physical association). coimmunoprecipitation, cerebellum, PMID 15014045
- Ulk1 interacts with Atg13 (physical association). anti tag coimmunoprecipitation, embryonic fibroblast cell line, PMID 19258318